Organism: Mus musculus
Source: PhosphoSitePlus regulatory sites

Modified sites with a known effect (3):
- S71 phosphorylation: RQLRKVRsVELDQLP | function: enzymatic activity, induced | PMID 25260751
- T280 phosphorylation: PFQSGRItPPRRAPS | process: apoptosis, induced | PMID 28024901
- T1381 phosphorylation: ARLASKGtGAGEFQG | domain Pkinase | function: enzymatic activity, induced | PMID 25260751; 9078260

Protein: Map3k1 (mitogen-activated protein kinase kinase kinase 1)
Protein type: EC 2.7.11.25; KINASE; Kinase, protein; Ligase; Protein kinase, STE; Protein kinase, Ser/Thr (non-receptor); UBIQUITIN LIGASE; Ubiquitin conjugating system; Ubiquitin ligase
UniProt: P53349
